polyethylene glycol-superoxide dismutase
Oryctolagus cuniculus, Comparative Toxicogenomics Database, MeSH C063471

Effects on cell and tissue processes:
- [polyethylene glycol-superoxide dismutase co-treated with catalase-polyethylene glycol] inhibits the reaction [Oxygen results in increased transepithelial transport], in Blood-Air Barrier (PMID 1559913)
- [polyethylene glycol-superoxide dismutase co-treated with catalase-polyethylene glycol] inhibits the reaction [[Oxygen results in increased transepithelial transport] which results in increased transport of fluorescein isothiocyanate dextran], in Blood-Air Barrier (PMID 1559913)
- [polyethylene glycol-superoxide dismutase co-treated with catalase-polyethylene glycol] inhibits the reaction [[Oxygen results in increased transepithelial transport] which results in increased transport of Technetium Tc 99m Pentetate], in Blood-Air Barrier (PMID 1559913)
